Interferons and other inflammatory cytokines control HBV infection of hepatocytes via multiple, distinct mechanisms
Treatment of chronic hepatitis B with pattern recognition receptor agonists: Current status and potential for a cure. Jinhong Chang, et al. Antiviral Res. ;121:152-159. PMC4547588, F1

Interferons and other inflammatory cytokines control HBV infection of hepatocytes via multiple, distinct mechanisms. The viral replication cycle and cytokine-induced molecular pathways in hepatocytes are illustrated and explained in detail in the text. Sequential replication steps are highlighted with red lines. IFNs bind to their receptors on hepatocytes to trigger the JAK-STAT signaling pathway and induce the expression of ISGs (green lines), which control HBV replication via inhibition of pgRNA encapsidation and cccDNA transcription, as well as the elimination of cccDNA (black lines). TNF-α and IL-1β bind to their cognate receptors to activate the NF-κB pathway, inducing expression of AID (blue lines), which restricts HBV entry into hepatocytes and suppresses viral replication (black lines).

Text mining of the figure suggests these Homo sapiens genes: IL1B, TYK2, JAK1, IRF9, STAT1, STAT2
